ACBD6 (Homo sapiens): relations recorded in Comparative Toxicogenomics Database
This database curates links between chemicals and genes. Its gene-to-gene pairs are inferred by rule, often only because both genes are linked to the same chemical, so the cited papers may not show a direct effect.

ACBD6 is affected by 2,3,7,8-tetrachlorodibenzodioxine [PMID 20106945, 33387578]; 2-palmitoylglycerol [PMID 37199045]; CGP 52608 [PMID 28238834]; N(alpha)-methyl-L-tryptophan [PMID 31054353]; Resveratrol [PMID 23557933]; all-trans-retinoic acid [PMID 33167477]; aristolochic acid A [PMID 33212167]; benzo[a]pyrene [PMID 20064835, 21632981, 21715664]; bisphenol A [PMID 25047013, 32156529]; cyclosporin A [PMID 20106945]; potassium dichromate [PMID 23718831]; quercetin [PMID 21632981]; quercitrin [PMID 25193878]; valproic acid [PMID 25979313, 29154799].
ACBD6 is in a complex with RORA.